Pathway: protoporphyrin-IX biosynthesis
Organism: Bordetella petrii (strain ATCC BAA-461 / DSM 12804 / CCUG 43448 / CIP 107267 / Se-1111R)

Class: Porphyrin-containing compound metabolism

Sub-pathway: 5-aminolevulinate from L-glutamyl-tRNA(Glu)
Step 2 of 2: Glutamate-1-semialdehyde 2,1-aminomutase, gene hemL (Bpet0557), UniProt A9I1R3, EC 5.4.3.8
  (S)-4-amino-5-oxopentanoate = 5-aminolevulinate [RHEA:14265]
  Cofactors: pyridoxal 5'-phosphate
  Location: Cytoplasm
  Evidence for the pathway: by sequence model

Sub-pathway: coproporphyrinogen-III from 5-aminolevulinate
Step 2 of 4: Porphobilinogen deaminase, gene hemC (Bpet2065), UniProt A9IKF3, EC 2.5.1.61
  4 porphobilinogen + H2O = hydroxymethylbilane + 4 NH4(+) [RHEA:13185]
  Cofactors: dipyrromethane
  Function: Tetrapolymerization of the monopyrrole PBG into the hydroxymethylbilane pre-uroporphyrinogen in several discrete steps.
  Evidence for the pathway: by sequence model
Step 4 of 4: Uroporphyrinogen decarboxylase, gene hemE (Bpet0346), UniProt A9HY51, EC 4.1.1.37
  uroporphyrinogen III + 4 H(+) = coproporphyrinogen III + 4 CO2 [RHEA:19865]
  Location: Cytoplasm
  Evidence for the pathway: by sequence model

Sub-pathway: protoporphyrinogen-IX from coproporphyrinogen-III (O2 route)
Step 1 of 1: Oxygen-dependent coproporphyrinogen-III oxidase, gene hemF (Bpet3101), UniProt A9ITM7, EC 1.3.3.3
  coproporphyrinogen III + O2 + 2 H(+) = protoporphyrinogen IX + 2 CO2 + 2 H2O [RHEA:18257]
  Cofactors: a divalent metal cation
  Location: Cytoplasm
  Evidence for the pathway: by sequence model
